LldR regulon
Streptomyces griseus subsp. griseus NBRC 13350, RegPrecise 3

Biological process: Lactate utilization
Effector: L-lactate
Regulator family: GntR/Others
Regulator locus tag: SGR_793
Regulog: LldR - Streptomycetaceae
Regulator type: Transcription factor
Size: 5 genes in 3 operons
Method: comparative genomics reconstruction; positions are relative to the first gene's start codon

Regulated operons:
Operon lldP
  Sites: TGTGGTCCGACCATA at -316 (score 5.7); TTTGGTCTGACCTTA at -180 (score 5.1)
  lldP (SGR_794): L-lactate permease
Operon lldR
  Site: TCTGGTCCGACCACA at -63 (score 5.3)
  lldR (SGR_793): Lactate-responsive regulator LldR in Actinobacteria, GntR family
Operon lldE-lldF-lldG
  Sites: TAAGGTCAGACCAAA at -173 (score 5.1); TATGGTCGGACCACA at -37 (score 5.7)
  lldE (SGR_795): L-lactate dehydrogenase, Fe-S oxidoreductase subunit LldE
  lldF (SGR_796): L-lactate dehydrogenase, Iron-sulfur cluster-binding subunit LldF
  lldG (SGR_797): L-lactate dehydrogenase, subunit LldG
